L-methionine biosynthesis via salvage pathway in Staphylococcus carnosus (strain TM300)

Class: Amino-acid biosynthesis

Sub-pathway: S-methyl-5-thio-alpha-D-ribose 1-phosphate from S-methyl-5'-thioadenosine (hydrolase route)
Step 1 of 2: 5'-methylthioadenosine/S-adenosylhomocysteine nucleosidase, gene mtnN (Sca_1221), UniProt B9DNJ2, EC 3.2.2.9
  S-adenosyl-L-homocysteine + H2O = S-(5-deoxy-D-ribos-5-yl)-L-homocysteine + adenine [RHEA:17805]
  S-methyl-5'-thioadenosine + H2O = 5-(methylsulfanyl)-D-ribose + adenine [RHEA:13617]
  5'-deoxyadenosine + H2O => 5-deoxy-D-ribose + adenine [RHEA:29859]
  Function: Catalyzes the irreversible cleavage of the glycosidic bond in both 5'-methylthioadenosine (MTA) and S-adenosylhomocysteine (SAH/AdoHcy) to adenine and the corresponding thioribose, 5'-methylthioribose and S-ribosylhomocysteine, respectively. Also cleaves 5'-deoxyadenosine, a toxic by-product of radical S-adenosylmethionine (SAM) enzymes, into 5-deoxyribose and adenine.
  Evidence for the pathway: by sequence model
